MNXR191161: Phosphatidylglycerol phosphate phosphatase (homo sapiens)

Reaction: Phosphatidylglycerol (homo sapiens) + phosphate = Phosphatidyl glycerol phosphate (homo sapiens) + H2O
Mass and charge balanced.
Compounds:
- Phosphatidylglycerol (homo sapiens) (MNXM1107653; biggM:pglyc_hs), C8H12O10P*2, charge -1, SMILES [*]C(=O)OCC(COP(=O)([O-])OCC(O)CO)OC([*])=O
- phosphate (MNXM9; chebi:43474), HO4P, charge -2, SMILES [H]OP(=O)([O-])[O-]
- Phosphatidyl glycerol phosphate (homo sapiens) (MNXM1107735; biggM:pgp_hs), C8H11O13P2*2, charge -3, SMILES [*]C(=O)OCC(COP(=O)([O-])OCC(O)COP(=O)([O-])[O-])OC([*])=O
- H2O (WATER; mnx:WATER), H2O, charge 0, SMILES [H]O[H]

The same reaction in each source database:
- BiGG PGPP_hs (Phosphatidylglycerol phosphate phosphatase (homo sapiens)): Phosphate + Phosphatidylglycerol (homo sapiens) = H2O H2O + Phosphatidyl glycerol phosphate (homo sapiens)
- BiGG PGPP_hsc (Transport of Phosphatidyl Glycerol Phosphate, Mitochondrial): Phosphate + Phosphatidylglycerol (homo sapiens) = H2O H2O + Phosphatidyl glycerol phosphate (homo sapiens)
